MNXR205067: reaction in the MetaNetX namespace

Reaction: tetracosatetraenoic acid n-6 [side 1] + H(+) [side 2] + ADP [side 2] + phosphate [side 2] = tetracosatetraenoic acid n-6 [side 2] + ATP [side 2] + H2O [side 2]
Mass and charge balanced. Transport between compartments.

The same reaction in each source database:
- VMH HMR_0419: Water [cytosol] + ATP [cytosol] + tetracosatetraenoic acid n-6 [cytosol] => h [cytosol] + ADP [cytosol] + hydrogenphosphate [cytosol] + tetracosatetraenoic acid n-6 [extracellular]
